Organism: Thermomicrobium roseum (strain ATCC 27502 / DSM 5159 / P-2)

Sub-pathway: GMP from XMP (L-Gln route)
Step 1 of 1: GMP synthase [glutamine-hydrolyzing], gene guaA (trd_1184), UniProt B9L0W3, EC 6.3.5.2
  XMP + L-glutamine + ATP + H2O = GMP + L-glutamate + AMP + diphosphate + 2 H(+) [RHEA:11680]
  Function: Catalyzes the synthesis of GMP from XMP.
  Evidence for the pathway: by sequence model

Pathway: GMP biosynthesis (purine metabolism) in Thermomicrobium roseum (strain ATCC 27502 / DSM 5159 / P-2).
